Organism: Pseudomonas entomophila (strain DSM 28517 / CCUG 61470 / CECT 7985 / L48)

Sub-pathway: 1-deoxy-D-xylulose 5-phosphate from D-glyceraldehyde 3-phosphate and pyruvate
Step 1 of 1: 1-deoxy-D-xylulose-5-phosphate synthase, gene dxs (PSEEN0600), UniProt Q1IFL1, EC 2.2.1.7
  D-glyceraldehyde 3-phosphate + pyruvate + H(+) = 1-deoxy-D-xylulose 5-phosphate + CO2 [RHEA:12605]
  Cofactors: Mg(2+), thiamine diphosphate
  Evidence for the pathway: by sequence model

Pathway: 1-deoxy-D-xylulose 5-phosphate biosynthesis (metabolic intermediate biosynthesis) in Pseudomonas entomophila (strain DSM 28517 / CCUG 61470 / CECT 7985 / L48).
